# ADRA1B-CXCR4 complex

Organism: Homo sapiens
Source: CORUM
Cell line: VSMCs (vascular smooth muscle cells), HeLa cells
Purification: coimmunoprecipitation
Reference: PMID 25775528

Disruption of alpha-1A/B-adrenergic receptor-CXCR4 heteromeric complexes inhibits alpha1-AR–mediated functions in vascular smooth muscle cells and treatment with CXCR4 agonists enhances the potency of the alpha-1-AR agonist phenylephrine to increase blood pressure.

Subunits (2):
- ADRA1B (adrenoceptor alpha 1B): Alpha-1B adrenergic receptor
- CXCR4 (C-X-C motif chemokine receptor 4): C-X-C chemokine receptor type 4

Synonyms: Alpha-1B -adrenergic receptor-CXCR4 complex
Functions: G protein-coupled receptor signaling pathway; regulation of blood pressure; chemokine-mediated signaling pathway; adrenergic receptor signaling pathway
Disease: Compounds targeting the alpha-1A/B-adrenergic receptor-CXCR4 heteromeric complexes could provide an alternative pharmacological approach to modulating blood pressure.
Drugs: Phenylephrine significantly increased BRETmax of CXCR4:ADARA1A heteromers (PMID: 32085899).
